A KEGG BRITE hierarchy (part 8 of 11)

Signaling molecules and receptors
      D03441 Certolizumab pegol (USAN/INN)
      D04358 Golimumab (USAN/INN)
      D11703 Opinercept (INN)
      D00754 Thalidomide (JAN/USP/INN)
      D04687 Lenalidomide (JAN/USAN/INN)
      D09813 Lenalidomide hydrate (JAN)
      D01583 Pirfenidone (JAN/USAN/INN)
      D08976 Pomalidomide (JAN/USAN/INN)
      D04690 Lenercept (USAN/INN)
      D05146 Nerelimomab (USAN/INN)
      D05263 Onercept (USAN/INN)
      D05393 Pegsunercept (USAN)
      D09944 Ozoralizumab (USAN)
      D10320 Placulumab (USAN/INN)
      D12420 Licaminlimab (USAN/INN)
      D12790 Adalimumab fosimdesonide (USAN/INN)
      D13138 Brivekimig (USAN/INN)
    LTA (TNFB, TNFSF1) [HSA:4049] [KO:K05468]
      D00742 Etanercept (USAN/INN)
      D04690 Lenercept (USAN/INN)
      D10187 Pateclizumab (USAN)
    LTB (TNFC, TNFSF3) [HSA:4050] [KO:K03157]
      D04690 Lenercept (USAN/INN)
      D08866 Baminercept (USAN/INN)
    TNFSF4 (CD252, OX40L) [HSA:7292] [KO:K05469]
      D09943 Oxelumab (USAN/INN)
      D12550 Amlitelimab (USAN/INN)
      D13138 Brivekimig (USAN/INN)
    TNFSF5 (CD154) [HSA:959] [KO:K03161]
      D05777 Ruplizumab (USAN/INN)
      D06193 Toralizumab (USAN/INN)
      D11122 Letolizumab (USAN/INN)
    TNFSF7 (CD70) [HSA:970] [KO:K05470]
      D10341 Vorsetuzumab mafodotin (USAN/INN)
      D10342 Vorsetuzumab (USAN/INN)
    TNFSF11 (RANKL, CD254) [HSA:8600] [KO:K05473]
      D03684 Denosumab (USAN)
    TNFSF13 (APRIL, CD256) [HSA:8741] [KO:K05475]
      D12374 Sibeprenlimab (USAN/INN)
      D09704 Atacicept (USAN/INN)
      D12800 Zigakibart (USAN/INN)
    TNFSF13B (BAFF, CD257) [HSA:10673] [KO:K05476]
      D03068 Belimumab (USAN)
      D02979 Ardenermin (USAN)
      D08877 Briobacept (USAN)
      D09704 Atacicept (USAN/INN)
      D10083 Tabalumab (USAN)
      D11127 Tibulizumab (USAN/INN)
      D11907 Rozibafusp alfa (USAN/INN)
    TNFSF14 [HSA:8740] [KO:K05477]
      D12648 Quisovalimab (USAN/INN)
    TNFSF15 [HSA:9966] [KO:K05478]
      D12760 Tulisokibart (USAN/INN)
      D12950 Duvakitug (USAN/INN)
      D13220 Afimkibart (USAN/INN)
  Transforming growth factors (RSTK-binding)
    TGFB [HSA:7040 7042 7043] [KO:K13375 K13376 K13377]
      D09620 Fresolimumab (USAN/INN)
    TGFB1 [HSA:7040] [KO:K13375]
      D12793 Livmoniplimab (USAN/INN)
      D12801 Linavonkibart (USAN/INN)
    TGFB2 [HSA:7042] [KO:K13376]
      D06563 Belagenpumatucel-L (USAN)
      D10203 Trabedersen (INN/BAN)
    MSTN [HSA:2660] [KO:K05497]
      D11797 Apitegromab (USAN)
      D05917 Stamulumab (USAN)
      D10347 Ramatercept (USAN/INN)
      D11047 Domagrozumab (USAN/INN)
      D11235 Landogrozumab (USAN/INN)
      D11242 Trevogrumab (USAN/INN)
      D11265 Taldefgrobep alfa (USAN/INN)
    GDF15 [HSA:9518] [KO:K05504]
      D11909 Ponsegromab (USAN)
      D12852 Rilogrotug (USAN)
      D13004 Visugromab (USAN/INN)
  Growth factors (RTK-binding)
    PGF [HSA:5228] [KO:K16859]
      D09574 Aflibercept (USAN/INN)
      D10819 Aflibercept beta (genetical recombination) (JAN)
    VEGFA [HSA:7422] [KO:K05448]
      D06409 Bevacizumab (USAN)
      D09574 Aflibercept (USAN/INN)
      D05386 Pegaptanib sodium (JAN/USAN)
      D05697 Ranibizumab (USAN/INN)
      D11083 Brolucizumab (USAN/INN)
      D11517 Abicipar pegol (USAN/INN)
      D11516 Faricimab (USAN/INN)
      D08874 Bevasiranib sodium (USAN)
      D10819 Aflibercept beta (genetical recombination) (JAN)
      D11126 Navicixizumab (USAN/INN)
      D11244 Vanucizumab (USAN/INN)
      D11642 Dilpacimab (USAN/INN)
      D11890 Emvododstat (USAN)
      D12507 Tarcocimab (INN)
      D12508 Tarcocimab tedromer (INN)
      D12808 Ivonescimab (USAN/INN)
    VEGFB [HSA:7423] [KO:K16858]
      D09574 Aflibercept (USAN/INN)
      D10819 Aflibercept beta (genetical recombination) (JAN)
    IGF1 [HSA:3479] [KO:K05459]
      D04862 Masoprocol (USAN/INN)
      D00967 Toremifene citrate (JAN/USAN)
    IGF2 [HSA:3481] [KO:K13769]
      D10352 Dusigitumab (USAN/INN)
      D13342 Tralesinidase alfa (USAN/INN)
    NGF [HSA:4803] [KO:K02582]
      D09387 Tanezumab (USAN/INN)
      D09907 Fulranumab (USAN/INN)
    HGF [HSA:3082] [KO:K05460]
      D09659 Rilotumumab (USAN/INN)
      D10123 Ficlatuzumab (USAN)
      D12398 Oremepermin alfa (USAN/INN)
    TGFA [HSA:7039] [KO:K08774]
      D12343 Fepixnebart (USAN)
    EREG [HSA:2069] [KO:K09784]
      D12343 Fepixnebart (USAN)
      D13226 Turigrobart (USAN)
    ANGPT1 [HSA:284] [KO:K05465]
      D10177 Trebananib (USAN)
    ANGPT2 [HSA:285] [KO:K05466]
      D11516 Faricimab (USAN/INN)
      D10177 Trebananib (USAN)
      D10395 Nesvacumab (USAN/INN)
      D11244 Vanucizumab (USAN/INN)
      D11904 Zansecimab (USAN)
    ANGPTL3 [HSA:27329] [KO:K22288]
      D11753 Evinacumab (USAN/INN)
    FGF19 [HSA:9965] [KO:K22603]
      D11734 Aldafermin (USAN/INN)
    FGF21 [HSA:26291] [KO:K22429]
      D11512 Pegbelfermin (USAN)
      D11868 Efruxifermin (USAN)
      D12327 Pegozafermin (USAN)
      D13338 Efimosfermin alfa (USAN/INN)
    FGF23 [HSA:8074] [KO:K22428]
      D10913 Burosumab (USAN/INN)
Neuropeptides
  Neuropeptides (GPCR-binding)
    NPY [HSA:4852] [KO:K05232]
      D12769 Nisotirostide (USAN)
    GNRH1 (LHRH) [HSA:2796] [KO:K05252]
      D03701 Detirelix acetate (USAN)
    CALCA (CGRP) [HSA:796] [KO:K12332]
      D10936 Galcanezumab (USAN/INN)
      D11055 Fremanezumab (USAN/INN)
      D11303 Eptinezumab (USAN)
    ADCYAP [HSA:116] [KO:K05262]
      D12459 Vipalanebart (USAN)
Other signaling molecules
  Hepcidin
    HAMP [HSA:57817] [KO:K23106]
      D12064 Rusfertide (USAN)
Cytokine receptors
  Interleukin receptors
    IL2RA (CD25) [HSA:3559] [KO:K05068]
      D03682 Denileukin diftitox (USAN/INN)
      D00748 Aldesleukin (USAN/INN)
      D09190 Anti-human thymocyte immunoglobulin, rabbit (JAN)
      D03639 Daclizumab (USAN/INN)
      D03058 Basiliximab (USAN/INN)
      D02743 Celmoleukin (genetical recombination) (JP19)
      D02749 Teceleukin (USAN)
      D11324 Camidanlumab (USAN)
      D11325 Camidanlumab tesirine (USAN)
      D12328 Rezpegaldesleukin (USAN)
      D12371 Nemvaleukin alfa (USAN/INN)
      D12386 Melredableukin alfa (USAN/INN)
      D12928 Vopikitug (USAN/INN)
      D13048 Onvapegleukin alfa (USAN/INN)
      D13094 Efpixileukin alfa (USAN)
    IL2RB (CD122) [HSA:3560] [KO:K05069]
      D00748 Aldesleukin (USAN/INN)
      D02743 Celmoleukin (genetical recombination) (JP19)
      D02749 Teceleukin (USAN)
      D11669 Bempegaldesleukin (USAN/INN)
      D12328 Rezpegaldesleukin (USAN)
    IL2RG (CD132) [HSA:3561] [KO:K05070]
      D00748 Aldesleukin (USAN/INN)
      D02743 Celmoleukin (genetical recombination) (JP19)
      D02749 Teceleukin (USAN)
      D12328 Rezpegaldesleukin (USAN)
    IL4R (CD124) [HSA:3566] [KO:K05071]
      D10354 Dupilumab (USAN/INN)
    IL7R (CD127) [HSA:3575] [KO:K05072]
      D12479 Lusvertikimab (USAN/INN)
      D12739 Bempikibart (USAN/INN)
    IL15RA (CD215) [HSA:3601] [KO:K05074]
      D12888 Nogapendekin alfa inbakicept
      D11747 Inbakicept (USAN/INN)
      D11821 Nogapendekin alfa (USAN/INN)
      D12623 Nanrilkefusp alfa (USAN/INN)
    IL21R (CD360) [HSA:50615] [KO:K05075]
      D09332 Denenicokin (USAN/INN)
    CRLF2 (TSLPR) [HSA:64109] [KO:K05078]
      D12973 Verekitug (USAN/INN)
      D13085 Solrikitug (USAN/INN)
    IL3RA (CD123) [HSA:3563] [KO:K04737]
      D11358 Tagraxofusp (USAN/INN)
      D03645 Daniplestim (USAN/INN)
      D04695 Leridistim (USAN/INN)
      D05036 Milodistim (USAN/INN)
      D05090 Muplestim (USAN/INN)
      D11306 Flotetuzumab (USAN/INN)
      D11841 Vibecotamab (USAN/INN)
      D12307 Pivekimab (USAN)
      D12308 Pivekimab sunirine (USAN)
      D13057 Bexatamig (USAN/INN)
    IL5RA (CD125) [HSA:3568] [KO:K05067]
      D09874 Benralizumab (USAN/INN)
    IL6R (CD126) [HSA:3570] [KO:K05055]
      D02596 Tocilizumab (USAN/INN)
      D10161 Sarilumab (USAN)
      D11079 Satralizumab (USAN/INN)
      D12748 Levilimab (INN)
    IL11RA [HSA:3590] [KO:K05056]
      D05266 Oprelvekin (USAN/INN)
    IL12RB [HSA:3594 3595] [KO:K05063 K05064]
      D13096 Tolododekin alfa (USAN)
    IL23R [HSA:149233] [KO:K05065]
      D13093 Icotrokinra hydrochloride (JAN/USAN)
      D13108 Icotrokinra (USAN/INN)
    IL31RA [HSA:133396] [KO:K22630]
      D11080 Nemolizumab (USAN/INN)
    OSMR [HSA:9180] [KO:K05057]
      D11800 Vixarelimab (USAN)
    IL10R [HSA:3587 3588] [KO:K05134 K05135]
      D04505 Ilodecakin (USAN/INN)
      D11200 Pegilodecakin (USAN/INN)
    IL22RA1 [HSA:58985] [KO:K05138]
      D12824 Temtokibart (USAN/INN)
    IL1R (CD121) [HSA:3554 7850] [KO:K04386 K04387]
      D02934 Anakinra (USAN/INN)
      D11759 Isunakinra (USAN/INN)
    IL1RL1 [HSA:9173] [KO:K05171]
      D11796 Melrilimab (USAN)
      D11832 Astegolimab (USAN/INN)
    IL1RL2 (IL-36R) [HSA:8808] [KO:K05172]
      D12066 Spesolimab (USAN/INN)
      D11892 Imsidolimab (USAN)
    IL17RA (CD217) [HSA:23765] [KO:K05164]
      D10061 Brodalumab (USAN)
  Interferon receptors
    IFNAR1 [HSA:3454] [KO:K05130]
      D03305 Interferon alfa (NAMALWA) (JP19)
      D03304 Interferon beta (JAN)
      D00745 Interferon alfa-2a (USAN/INN)
      D02745 Interferon alfa-2b (USAN)
      D04552 Interferon alfa-n1 (USAN)
      D04554 Interferon beta-1a (USAN)
      D00746 Interferon beta-1b (USAN/INN)
      D02744 Interferon alfacon-1 (USAN/INN)
      D02748 Peginterferon alfa-2b (USAN/INN)
      D02747 Peginterferon alfa-2a (USAN/INN)
      D08844 Albinterferon alfa-2b (USAN)
      D10483 Peginterferon beta-1a (USAN/INN)
      D11027 Ropeginterferon alfa-2b (INN)
      D11082 Anifrolumab (USAN)
      D04553 Interferon alfa-n3 (USAN)
    IFNAR2 [HSA:3455] [KO:K05131]
      D03305 Interferon alfa (NAMALWA) (JP19)
      D03304 Interferon beta (JAN)
      D00745 Interferon alfa-2a (USAN/INN)
      D02745 Interferon alfa-2b (USAN)
      D04552 Interferon alfa-n1 (USAN)
      D04554 Interferon beta-1a (USAN)
      D00746 Interferon beta-1b (USAN/INN)
      D02744 Interferon alfacon-1 (USAN/INN)
      D02748 Peginterferon alfa-2b (USAN/INN)
      D02747 Peginterferon alfa-2a (USAN/INN)
      D08844 Albinterferon alfa-2b (USAN)
      D10483 Peginterferon beta-1a (USAN/INN)
      D11027 Ropeginterferon alfa-2b (INN)
      D11082 Anifrolumab (USAN)
      D04553 Interferon alfa-n3 (USAN)
    IFNGR1 (CD119) [HSA:3459] [KO:K05132]
      D00747 Interferon gamma-1b (USAN/INN)
      D03357 Interferon gamma-1a (genetical recombination) (JAN)
      D08805 Interferon gamma-n1 (JAN)
    IFNGR2 [HSA:3460] [KO:K05133]
      D00747 Interferon gamma-1b (USAN/INN)
      D03357 Interferon gamma-1a (genetical recombination) (JAN)
      D08805 Interferon gamma-n1 (JAN)
    IFNLR1 [HSA:163702] [KO:K05140]
      D10078 Peginterferon lambda-1a (USAN)
  CSF and other factor receptors
    CSF1R (FMS, CD115) [HSA:1436] [KO:K05090]
      D08552 Sunitinib (INN)
      D06402 Sunitinib malate (JAN/USAN)
      D11270 Pexidartinib (USAN/INN)
      D11271 Pexidartinib hydrochloride (JAN/USAN)
      D11885 Surufatinib (USAN/INN)
      D12238 Vimseltinib (USAN/INN)
      D13166 Vimseltinib dihydrate
      D11952 Axatilimab (USAN/INN)
      D02664 Mirimostim (JAN/INN)
      D09635 Linifanib (USAN/INN)
      D11234 Emactuzumab (USAN/INN)
      D11378 Edicotinib (USAN)
      D11379 Edicotinib hydrochloride (USAN)
      D12545 Tinengotinib (USAN/INN)
      D12938 Pimicotinib (USAN/INN)
      D12939 Pimicotinib hydrochloride (USAN)
      D13058 Migaldendranib (USAN/INN)
    CSF2RA (GMCSFR, CD116) [HSA:1438] [KO:K05066]
      D05066 Molgramostim (USAN/INN)
      D05803 Sargramostim (USP/INN)
      D05712 Regramostim (USAN/INN)
      D09930 Mavrilimumab (USAN/INN)
      D10015 Litgenprostucel-L (USAN)
    CSF3R (GCSFR, CD114) [HSA:1441] [KO:K05061]
      D03235 Filgrastim (USP/INN)
      D03247 Lenograstim (USAN/INN)
      D06889 Pegfilgrastim (USAN/INN)
      D10242 Lipegfilgrastim (USAN)
      D10310 Balugrastim (USAN/INN)
      D11026 Pegteograstim (INN)
      D11986 Efbemalenograstim alfa (USAN/INN)
      D11188 Eflapegrastim (USAN/INN)
      D03245 Nartograstim (genetical recombination) (JAN)
      D04695 Leridistim (USAN/INN)
      D05036 Milodistim (USAN/INN)
      D05389 Pegnartograstim (USAN/INN)
      D12731 Anumigilimab (USAN/INN)
    EPOR [HSA:2057] [KO:K05079]
      D03231 Epoetin alfa (USAN/INN)
      D03232 Epoetin beta (USAN/INN)
      D04032 Epoetin delta (USAN)
      D10000 Epoetin epsilon (INN)
      D10846 Epoetin theta (INN)
      D10847 Epoetin zeta (INN)
      D03651 Darbepoetin alfa (USAN/INN)
      D09998 Epoetin beta pegol (genetical recombination) (JAN)
      D09946 Peginesatide (USAN/INN)
      D09947 Peginesatide acetate (JAN/USAN)
      D13016 Efepoetin alfa (INN)
    LEPR (CD295) [HSA:3953] [KO:K05062]
      D05014 Metreleptin (USAN/INN)
    GHR [HSA:2690] [KO:K05080]
      D02691 Somatropin (USP/INN)
      D05884 Somatrem (USAN)
      D03297 Mecasermin (USAN/INN)
      D04870 Mecasermin rinfabate (USAN/INN)
      D11194 Somapacitan (USAN/INN)
      D10990 Somatrogon (USAN/INN)
      D11486 Lonapegsomatropin (USAN/INN)
      D05394 Pegvisomant (USAN/INN)
      D11161 Atesidorsen (USAN/INN)
      D11162 Atesidorsen sodium (USAN)
      D11193 Somavaratan (USAN/INN)
    MPL (TPOR, CD110) [HSA:4352] [KO:K05082]
      D08990 Romiplostim (USAN/INN)
      D03978 Eltrombopag olamine (JAN/USAN)
      D12815 Eltrombopag choline
      D10476 Lusutrombopag (JAN/USAN/INN)
      D10306 Avatrombopag (USAN/INN)
      D10307 Avatrombopag maleate (JAN/USAN)
      D09024 Totrombopag choline (USAN)
    CNTFR [HSA:1271] [KO:K05059]
      D03647 Dapiclermin (USAN/INN)
  Chemokine receptors
    CCR2 (CD192) [HSA:729230] [KO:K04177]
      D09878 Cenicriviroc (USAN/INN)
      D09879 Cenicriviroc mesylate (USAN)
      D10972 Plozalizumab (USAN/INN)
      D11997 Ilacirnon (USAN)
      D11998 Ilacirnon sodium (USAN)
    CCR4 (CD194) [HSA:1233] [KO:K04179]
      D09761 Mogamulizumab (USAN)
      D12884 Tivumecirnon (USAN/INN)
      D12885 Tivumecirnon besylate (USAN)
    CCR5 (CD195) [HSA:1234] [KO:K04180]
      D06670 Maraviroc (JAN/INN)
      D03210 Ancriviroc (USAN/INN)
      D06297 Vicriviroc maleate (USAN)
      D06557 Aplaviroc hydrochloride (USAN)
      D09878 Cenicriviroc (USAN/INN)
      D09879 Cenicriviroc mesylate (USAN)
      D11399 Leronlimab (USAN/INN)
    CCR8 [HSA:1237] [KO:K04183]
      D12849 Imzokitug (USAN)
      D13088 Tagmokitug (USAN)
      D13130 Azirkitug (USAN/INN)
      D13224 Lanerkitug (USAN/INN)
      D13327 Denikitug (USAN/INN)
      D13362 Enzelkitug (USAN/INN)
    CCR9 (CD199) [HSA:10803] [KO:K04184]
      D10378 Vercirnon (USAN/INN)
      D10379 Vercirnon sodium (USAN)
    CXCR1 (IL8RA, CD181) [HSA:3577] [KO:K04175]
      D08984 Reparixin (USAN/INN)
      D10075 Navarixin (USAN)
      D12556 Eltrekibart (USAN)
    CXCR2 (IL8RB, CD182) [HSA:3579] [KO:K05050]
      D08984 Reparixin (USAN/INN)
      D10075 Navarixin (USAN)
      D10332 Elubrixin (USAN)
      D10387 Danirixin (USAN/INN)
      D10420 Elubrixin tosylate (USAN)
    CXCR4 (CD184) [HSA:7852] [KO:K04189]
      D08971 Plerixafor (JAN/USAN/INN)
      D12281 Motixafortide (USAN/INN)
      D12282 Motixafortide acetate (USAN)
      D11510 Mavorixafor (USAN)
      D12128 Balixafortide (USAN/INN)
    CXCR7 (ACKR3) [HSA:57007] [KO:K04304]
      D13139 Canverixin (USAN)
    CMKLR1 (ChemR23) [HSA:1240] [KO:K04245]
      D13113 Urcosimod (USAN)
  Tumor necrosis factor receptors
    TNFRSF1 (CD120) [HSA:7132 7133] [KO:K03158 K05141]
      D08562 Tasonermin (INN)
      D13339 Balinatunfib (USAN/INN)
    TNFRSF4 (CD134, OX40) [HSA:7293] [KO:K05142]
      D11268 Vonlerolizumab (USAN/INN)
      D11301 Tavolimab (USAN/INN)
      D12543 Rocatinlimab (USAN/INN)
      D13100 Ordastobart (USAN)
      D13258 Cenzestotug (USAN/INN)
    TNFRSF5 (CD40) [HSA:958] [KO:K03160]
      D06071 Teneliximab (USAN/INN)
      D08896 Dacetuzumab (USAN)
      D08942 Lucatumumab (USAN)
      D11357 Bleselumab (USAN/INN)
      D11491 Selicrelumab (USAN/INN)
      D11597 Ravagalimab (USAN/INN)
      D11610 Iscalimab (USAN/INN)
      D12178 Sotigalimab (USAN)
      D13033 Abiprubart (USAN/INN)
      D13259 Ciltistotug (USAN/INN)
    TNFRSF6 (FAS, CD95) [HSA:355] [KO:K04390]
      D13325 Xelafaslatide (USAN/INN)
    TNFRSF7 (CD27) [HSA:939] [KO:K05144]
      D12256 Boserolimab (USAN)
    TNFRSF8 (CD30) [HSA:943] [KO:K05145]
      D09587 Brentuximab vedotin (USAN/INN)
      D04612 Iratumumab (USAN)
    TNFRSF9 (CD137) [HSA:3604] [KO:K05146]
      D09984 Urelumab (USAN/INN)
    TNFRSF10A (TRAILR1, CD261) [HSA:8797] [KO:K04722]
      D04858 Mapatumumab (USAN/INN)
    TNFRSF10B (TRAILR2, CD262) [HSA:8795] [KO:K04722]
      D06611 Lexatumumab (USAN/INN)
      D09329 Conatumumab (USAN/INN)
      D09888 Drozitumab (USAN/INN)
      D12458 Ozekibart (USAN)
    TNFRSF12A (TWEAKR, CD266) [HSA:51330] [KO:K05149]
      D09896 Enavatuzumab (USAN/INN)
    TNFRSF13B (CD267, TACI) [HSA:23495] [KO:K05150]
      D12803 Povetacicept (USAN/INN)
    TNFRSF13C (BAFF-R, CD268) [HSA:115650] [KO:K05151]
      D12151 Ianalumab (JAN/USAN/INN)
    TNFRSF18 [HSA:8784] [KO:K05154]
      D12165 Ragifilimab (USAN/INN)
    NGFR (TNFRSF16, CD271) [HSA:4804] [KO:K02583]
      D11028 Cenegermin (INN)
    TNFRSF17 (BCMA, CD269) [HSA:608] [KO:K05153]
      D11595 Belantamab mafodotin (USAN)
      D12177 Teclistamab (USAN/INN)
      D12222 Linvoseltamab (USAN)
      D12315 Ciltacabtagene autoleucel (USAN/INN)
      D11556 Idecabtagene vicleucel (USAN)
      D11594 Belantamab (USAN/INN)
      D11992 Pavurutamab (USAN)
      D12010 Pacanalotamab (USAN)
      D12913 Ingitamig (USAN)
      D12990 Etentamig (USAN/INN)
      D13214 Cizutamig (USAN/INN)
      D13320 Ramantamig (USAN/INN)
Pattern recognition receptors
  Toll-like receptors
    TLR2 (CD282) [HSA:7097] [KO:K10159]
      D06117 Thymopentin (USAN/INN)
      D11503 Tomaralimab (USAN)
      D13323 Riztunitide (USAN/INN)
    TLR3 (CD283) [HSA:7098] [KO:K05401]
      D09661 Rintatolimod (USAN/INN)
    TLR4 (CD284) [HSA:7099] [KO:K10160]
      D06619 Mifamurtide (USAN)
      D04043 Eritoran tetrasodium (USAN)
      D09573 Eritoran sodium (JAN)
      D11668 Mosedipimod (USAN/INN)
      D12624 Paridiprubart (USAN/INN)
    TLR5 [HSA:7100] [KO:K10168]
      D10368 Entolimod (USAN/INN)
    TLR7 [HSA:51284] [KO:K05404]
      D02500 Imiquimod (JAN/USP/INN)
      D01666 Bropirimine (JAN/USAN/INN)
      D04619 Isatoribine (USAN)
      D04787 Loxoribine (USAN/INN)
      D11003 Vesatolimod (USAN/INN)
      D12261 Enpatoran (USAN/INN)
      D12453 Guretolimod (USAN/INN)
      D12521 Ruzotolimod (USAN/INN)
      D13051 Resiquimod sulfate (USAN)
    TLR8 (CD288) [HSA:51311] [KO:K10170]
      D10716 Motolimod (USAN/INN)
      D11871 Selgantolimod (USAN/INN)
      D12261 Enpatoran (USAN/INN)
      D13051 Resiquimod sulfate (USAN)
    TLR9 (CD289) [HSA:54106] [KO:K10161]
      D08841 Agatolimod (USAN)
      D08842 Agatolimod sodium (USAN)
      D11504 Tilsotolimod (USAN/INN)
      D11505 Tilsotolimod sodium (USAN)
      D12275 Cobitolimod (USAN/INN)
      D12276 Cobitolimod sodium (USAN)
      D12855 Nelitolimod (USAN)
      D12856 Nelitolimod sodium (USAN)
      D12936 Vidutolimod (USAN/INN)
  C-type lectin receptors
    CLEC4C (BDCA2, CD303) [HSA:170482] [KO:K06723]
      D12232 Litifilimab (USAN)
    KLRC1 (NKG2A) [HSA:3821] [KO:K06541]
      D12893 Zimistobart
      D13238 Monalizumab (USAN/INN)
    KLRD1 (CD94) [HSA:3824] [KO:K06516]
      D13238 Monalizumab (USAN/INN)
      D13269 Dibotatug (USAN/INN)
    MRC1 (CD206) [HSA:4360] [KO:K06560]
      D11543 Technetium Tc99m tilmanocept (USAN)
  NOD-like receptors
    NOD2 [HSA:64127] [KO:K10165]
      D06619 Mifamurtide (USAN)
      D11385 Inarigivir soproxil (USAN)
    NLRP3 [HSA:114548] [KO:K12800]
      D12422 Selnoflast (USAN/INN)
      D12423 Selnoflast potassium (USAN)
      D12720 Nibrozetone (USAN)
      D13195 Usnoflast (USAN/INN)

Cell surface molecules and ligands
Cell adhesion molecules: Ig superfamiy
  CD2 family
    CD2 [HSA:914] [KO:K06449]
      D09190 Anti-human thymocyte immunoglobulin, rabbit (JAN)
      D05847 Siplizumab (USAN/INN)
    CD58 (LFA3) [HSA:965] [KO:K06492]
      D02800 Alefacept (USAN/INN)
    SLAMF7 (CD319) [HSA:57823] [KO:K06733]
      D09337 Elotuzumab (USAN)
  SIGLEC family
    CD22 (SIGLEC2) [HSA:933] [KO:K06467]
      D08933 Inotuzumab ozogamicin (USAN/INN)
      D09932 Moxetumomab pasudotox (USAN/INN)
      D03066 Bectumomab (USAN/INN)
      D04036 Epratuzumab (USAN/INN)
      D06348 Yttrium Y 90 epratuzumab (USAN)
      D06349 Yttrium Y 90 epratuzumab tetraxetan (USAN)
    CD33 (SIGLEC3) [HSA:945] [KO:K06473]
      D03259 Gemtuzumab ozogamicin (USAN)
      D11294 Vadastuximab (USAN/INN)
      D11295 Vadastuximab talirine (USAN)
      D12141 Emerfetamab (USAN)
      D12152 Eluvixtamab (USAN)
      D12721 Avitotamig (USAN)
    SIGLEC8 [HSA:27181] [KO:K06748]
      D11906 Lirentelimab (USAN)
  MHC
    MHC1 [HSA:3105 3106 3107 3133 3134 3135] [KO:K06751]
      D04318 Glatiramer acetate (JAN/USAN)
    MHC2 [HSA:3108 3109 3111 3112 3113 3115 3117 3118 3119 3122 3123 3125 3126 3127] [KO:K06752]
      D04318 Glatiramer acetate (JAN/USAN)
    HLA-DRB [HSA:3123 3125 3126 3127] [KO:K06752]
      D02967 Apolizumab (USAN/INN)
  CAMs
    ICAM1 (CD54) [HSA:3383] [KO:K06490]
      D02811 Alicaforsen sodium (USAN)
      D04000 Enlimomab (USAN/INN)
    NCAM1 (CD56) [HSA:4684] [KO:K06491]
      D09927 Lorvotuzumab mertansine (USAN/INN)
    CEACAM [HSA:1048 1084 1087 1088 1089 4680 634 90273] [KO:K06499]
      D04524 Indium In 111 altumomab pentetate (USAN)
      D06028 Technetium Tc 99m arcitumomab (USP)
      D02977 Arcitumomab (USAN/INN)
      D06350 Yttrium Y 90 labetuzumab (USAN)
      D06351 Yttrium Y 90 labetuzumab tetraxetan (USAN)
      D08936 Labetuzumab (INN/USAN)
      D10917 Cergutuzumab amunaleukin (USAN/INN)
      D11110 Cergutuzumab (USAN)
    EPCAM (CD326) [HSA:4072] [KO:K06737]
      D03958 Edrecolomab (USAN/INN)
      D09207 Catumaxomab (INN)
      D09027 Tucotuzumab celmoleukin (USAN/INN)
    VCAM1 [HSA:7412] [KO:K06527]
      D06570 Camobucol (USAN/INN)
      D06582 Elsibucol (USAN/INN)
      D06648 Succinobucol (USAN)
Cell adhesion molecules: other families
  Integrins
    ITGA4 (CD49D) [HSA:3676] [KO:K06483]
      D06886 Natalizumab (USAN/INN)
      D06590 Firategrast (USAN)
    ITGAL (CD11A) [HSA:3683] [KO:K05718]
      D09190 Anti-human thymocyte immunoglobulin, rabbit (JAN)
      D03959 Efalizumab (USAN/INN)
      D10374 Lifitegrast (USAN/INN)
      D10392 Lifitegrast sodium (USAN)
      D08993 Rovelizumab (USAN/INN)
    ITGAM (CD11B) [HSA:3684] [KO:K06461]
      D08993 Rovelizumab (USAN/INN)
      D11919 Fuzapladib sodium hydrate (JAN)
    ITGAV (CD51) [HSA:3685] [KO:K06487]
      D09631 Intetumumab (USAN/INN)
    ITGB2 (CD18) [HSA:3689] [KO:K06464]
      D08993 Rovelizumab (USAN/INN)
      D11919 Fuzapladib sodium hydrate (JAN)
      D13356 Marnetegragene autotemcel (USAN/INN)
    ITGB6 [HSA:3694] [KO:K06589]
      D12722 Bexotegrast (USAN/INN)
      D13006 Sigvotatug (USAN/INN)
      D13007 Sigvotatug vedotin (USAN/INN)
    ITGB7 [HSA:3695] [KO:K06590]
      D09901 Etrolizumab (USAN/INN)
    ITGA2B/ITGB3 [HSA:3674 3690] [KO:K06476 K06493]
      D02778 Abciximab (USAN/INN)
      D06888 Eptifibatide (INN)
      D08607 Tirofiban (INN)
      D01029 Tirofiban hydrochloride (USAN)
      D03971 Elarofiban (USAN)
      D04659 Lamifiban (USAN/INN)
      D04660 Lamifiban hydrochloride (USAN)
      D04785 Lotrafiban hydrochloride (USAN)
      D05267 Orbofiban acetate (USAN)
      D05772 Roxifiban acetate (USAN)
      D05834 Sibrafiban (USAN/INN)
      D06335 Xemilofiban hydrochloride (USAN)
      D06649 Tadocizumab (USAN)
      D12051 Zalunfiban (USAN)
      D12163 Zalunfiban acetate (USAN)
    ITGA4/ITGB1 [HSA:3676 3688] [KO:K06483 K05719]
      D09799 Carotegrast methyl (JAN)
      D10028 Valategrast hydrochloride (USAN)
    ITGA4/ITGB7 [HSA:3676 3695] [KO:K06483 K06590]
      D08083 Vedolizumab (USAN)
      D09799 Carotegrast methyl (JAN)
      D10028 Valategrast hydrochloride (USAN)
      D10540 Abrilumab (USAN/INN)
      D13087 Trosunilimab (USAN/INN)
    ITGA5/ITGB1 [HSA:3678 3688] [KO:K06484 K05719]
      D06319 Volociximab (USAN)
      D12722 Bexotegrast (USAN/INN)
    ITGAV/ITGB3 [HSA:3685 3690] [KO:K06487 K06493]
      D09342 Etaracizumab (USAN/INN)
      D09929 Maraciclatide (USAN/INN)
    ITGAV-ITGB3/ITGB5 [HSA:3685 3690 3693] [KO:K06487 K06493 K06588]
      D03497 Cilengitide (USAN/INN)
      D09903 Fluciclatide F 18 (USAN/INN)
    ITGB2/ITGAL [HSA:3689 3683] [KO:K06464 K05718]
      D04045 Erlizumab (USAN/INN)
  Cadherins
    CDH6 [HSA:1004] [KO:K06798]
      D13068 Raludotatug (USAN/INN)
      D13069 Raludotatug deruxtecan (USAN/INN)
  Selectins
    SEL [HSA:6401 6402 6403] [KO:K06494 K06495 K06496]
      D03114 Bimosiamose disodium (USAN)
    SELE (CD62E) [HSA:6401] [KO:K06494]
      D10487 Rivipansel (USAN/INN)
      D11310 Uproleselan sodium (USAN)
      D11332 Uproleselan (USAN/INN)
    SELP (CD62P) [HSA:6403] [KO:K06496]
      D11480 Crizanlizumab (USAN/INN)
      D06194 Torapsel (USAN/INN)
      D10356 Inclacumab (USAN/INN)
  Collectins
    SFTPD [HSA:6441] [KO:K10068]
      D12333 Zelpultide alfa (USAN/INN)
  CAM ligands
    CTGF [HSA:1490] [KO:K06827]
      D10969 Pamrevlumab (USAN/INN)
Other cell surface molecules
  Immune checkpoints
    CTLA4 (CD152) [HSA:1493] [KO:K06538]
      D04603 Ipilimumab (USAN/INN)
      D06657 Tremelimumab (USAN/INN)
      D11823 Zalifrelimab (USAN/INN)
      D12186 Vudalimab (USAN)
      D12190 Cadonilimab (USAN/INN)
      D12233 Quavonlimab (USAN/INN)
      D12317 Bavunalimab (USAN/INN)
      D12347 Volrustomig (USAN)
      D12448 Botensilimab (USAN/INN)
      D13005 Vilastobart (USAN/INN)
      D13064 Gotistobart (USAN/INN)
      D13270 Futermestotug (USAN/INN)
    PDCD1 (PD1, CD279) [HSA:5133] [KO:K06744]
      D10316 Nivolumab (USAN/INN)
      D10574 Pembrolizumab (USAN)
      D13168 Pembrolizumab and berahyaluronidase alfa
      D11108 Cemiplimab (USAN)
      D11366 Dostarlimab (USAN)
      D11487 Tislelizumab (USAN/INN)
      D11827 Retifanlimab (USAN)
      D12751 Serplulimab (USAN/INN)
      D12202 Toripalimab (USAN/INN)
      D13234 Camrelizumab (INN)
      D12839 Sasanlimab (USAN/INN)
      D10390 Pidilizumab (USAN/INN)
      D11488 Cetrelimab (USAN/INN)
      D11605 Spartalizumab (USAN/INN)
      D11643 Budigalimab (USAN/INN)
      D11820 Balstilimab (USAN/INN)
      D11948 Pacmilimab (USAN/INN)
      D12063 Zimberelimab (USAN)
      D12119 Sintilimab (USAN/INN)
      D12186 Vudalimab (USAN)
      D12190 Cadonilimab (USAN/INN)
      D12195 Izuralimab (USAN)
      D12198 Penpulimab (USAN)
      D12223 Rosnilimab (USAN)
      D12231 Peresolimab (USAN)
      D12332 Zeluvalimab (USAN/INN)
      D12347 Volrustomig (USAN)
      D12764 Rilvegostomig (USAN/INN)
      D12791 Eciskafusp alfa (USAN/INN)
      D12808 Ivonescimab (USAN/INN)
      D12961 Tobemstomig (USAN/INN)
      D13247 Abazistobart (USAN/INN)
    PDL1 (CD274) [HSA:29126] [KO:K06745]
      D10808 Durvalumab (USAN/INN)
      D10817 Avelumab (USAN/INN)
      D10773 Atezolizumab (USAN/INN)
      D12750 Sugemalimab (INN)
      D13233 Envafolimab (INN)
      D11532 Lodapolimab (USAN)
      D11747 Inbakicept (USAN/INN)
      D11893 Bintrafusp alfa (USAN/INN)
      D11946 Cosibelimab (USAN/INN)
      D12143 Pimivalimab (USAN)
      D12344 Socazolimab (USAN)
      D12349 Danburstotug (USAN)
      D12561 Enristomig (USAN)
    LAG3 (CD223) [HSA:3902] [KO:K06565]
      D11350 Relatlimab (USAN)
      D12156 Ieramilimab (USAN/INN)
      D12317 Bavunalimab (USAN/INN)
      D12469 Favezelimab (USAN/INN)
      D12480 Tuparstobart (USAN/INN)
      D12961 Tobemstomig (USAN/INN)
    TIGIT [HSA:201633] [KO:K16350]
      D11482 Tiragolumab (USAN/INN)
      D11593 Etigilimab (USAN/INN)
      D11795 Vibostolimab (USAN/INN)
      D12283 Ociperlimab (USAN/INN)
      D12348 Belrestotug (USAN)
      D12367 Domvanalimab (USAN/INN)
      D12764 Rilvegostomig (USAN/INN)
      D13000 Dargistotug (USAN/INN)
    B7H4 (VTCN1) [HSA:79679] [KO:K06747]
      D12926 Puxitatug (USAN/INN)
      D12927 Puxitatug samrotecan (USAN/INN)
  CD molecules
    CD3 [HSA:915 916 917] [KO:K06450 K06451 K06452]
      D09013 Teplizumab (USAN/INN)
      D09207 Catumaxomab (INN)
      D09325 Blinatumomab (USAN/INN)
      D12296 Tebentafusp (USAN/INN)
      D09190 Anti-human thymocyte immunoglobulin, rabbit (JAN)
      D05092 Muromonab-CD3 (JAN/USAN/INN)
      D06314 Visilizumab (USAN/INN)
      D08959 Otelixizumab (USAN)
      D11306 Flotetuzumab (USAN/INN)
    CD3E [HSA:916] [KO:K06451]
      D12177 Teclistamab (USAN/INN)
      D11463 Mosunetuzumab (USAN/INN)
      D12368 Epcoritamab (USAN/INN)
      D11833 Glofitamab (USAN/INN)
      D12180 Talquetamab (USAN/INN)
      D12058 Elranatamab (USAN)
      D12234 Tarlatamab (USAN)
      D11534 Odronextamab (USAN)
      D11372 Duvortuxizumab (USAN)
      D11489 Cibisatamab (USAN/INN)
      D11686 Plamotamab (USAN/INN)
      D11841 Vibecotamab (USAN/INN)
      D11845 Tidutamab (USAN/INN)
      D11984 Cevostamab (USAN/INN)
      D11992 Pavurutamab (USAN)
      D12007 Ubamatamab (USAN)
      D12121 Acapatamab (USAN)
      D12236 Runimotamab (USAN/INN)
      D12567 Imvotamab (USAN/INN)
      D12641 Emirodatamab (USAN/INN)
      D12721 Avitotamig (USAN)
      D12724 Forimtamig (USAN/INN)
      D12990 Etentamig (USAN/INN)
      D13159 Pasritamig (USAN/INN)
      D13214 Cizutamig (USAN/INN)
      D13282 Gocatamig (USAN/INN)
      D13320 Ramantamig (USAN/INN)
    CD4 [HSA:920] [KO:K06454]
      D09575 Ibalizumab (USAN/INN)
      D12833 Lifileucel (USAN/INN)
      D09190 Anti-human thymocyte immunoglobulin, rabbit (JAN)
      D03420 Cedelizumab (USAN/INN)
      D05610 Priliximab (USAN/INN)
      D06356 Zanolimumab (USAN/INN)
    CD5 [HSA:921] [KO:K06455]
      D09190 Anti-human thymocyte immunoglobulin, rabbit (JAN)
      D06381 Zolimomab aritox (USAN)
    CD6 (TP120) [HSA:923] [KO:K06456]
      D12426 Itolizumab (USAN/INN)
    CD7 [HSA:924] [KO:K06457]
      D09190 Anti-human thymocyte immunoglobulin, rabbit (JAN)
    CD8 [HSA:925 926] [KO:K06458 K06459]
      D10993 Tucidinostat (JAN/USAN/INN)
      D12833 Lifileucel (USAN/INN)
      D09190 Anti-human thymocyte immunoglobulin, rabbit (JAN)
    CD19 [HSA:930] [KO:K06465]
      D09325 Blinatumomab (USAN/INN)
      D11601 Tafasitamab (USAN/INN)
      D11338 Loncastuximab tesirine (USAN)
      D11144 Axicabtagene ciloleucel (USAN)
      D11386 Tisagenlecleucel-T (USAN)
      D11880 Brexucabtagene autoleucel (USAN)
      D11990 Lisocabtagene maraleucel (USAN/INN)
      D13022 Obecabtagene autoleucel (USAN/INN)
      D11757 Inebilizumab (USAN/INN)
      D11231 Denintuzumab (USAN/INN)
      D11232 Denintuzumab mafodotin (USAN/INN)
      D11333 Loncastuximab (USAN)
      D11372 Duvortuxizumab (USAN)
      D11496 Obexelimab (USAN/INN)
      D13301 Sevoloprubart (USAN)
    CD20 [HSA:931] [KO:K06466]
      D02994 Rituximab (USAN/INN)
      D09314 Ofatumumab (USAN/INN)
      D09321 Obinutuzumab (USAN/INN)
      D11463 Mosunetuzumab (USAN/INN)
      D12368 Epcoritamab (USAN/INN)
      D11833 Glofitamab (USAN/INN)
      D11534 Odronextamab (USAN)
      D05218 Ocrelizumab (USAN)
      D11243 Ublituximab (USAN/INN)
      D12747 Divozilimab (INN)
      D08622 Tositumomab 131 iodine
      D04489 Ibritumomab tiuxetan (USAN/INN)
      D08621 Tositumomab (INN)
      D09031 Veltuzumab (USAN)
      D10482 Ocaratuzumab (USAN/INN)
      D11686 Plamotamab (USAN/INN)
      D12567 Imvotamab (USAN/INN)
    CD23 [HSA:2208] [KO:K06468]
      D06463 Lumiliximab (USAN/INN)
    CD28 [HSA:940] [KO:K06470]
      D11281 Reltecimod (USAN/INN)
      D11348 Reltecimod sodium (USAN)
      D12300 Acazicolcept (USAN/INN)
      D12566 Nezastomig (USAN)
      D12709 Marlotamig (USAN)
    CD34 [HSA:947] [KO:K06474]
      D12877 Atidarsagene autotemcel (USAN/INN)
      D13157 Dorocubicel (USAN/INN)
      D11930 Betibeglogene autotemcel (USAN/INN)
      D12749 Exagamglogene autotemcel (USAN/INN)
      D12765 Lovotibeglogene autotemcel (USAN/INN)
      D12592 Omidubicel (USAN)
    CD37 [HSA:951] [KO:K06475]
      D12124 Lilotomab (USAN/INN)
      D12125 Lutetium (177Lu) lilotomab satetraxetan (USAN/INN)
    CD47 [HSA:961] [KO:K06266]
      D11846 Magrolimab (USAN/INN)
      D12193 Evorpacept (USAN)
      D12385 Lemzoparlimab (USAN/INN)
      D13158 Spevatamig (USAN/INN)
      D13161 Peluntamig (USAN/INN)
    CD52 [HSA:1043] [KO:K06488]
      D02802 Alemtuzumab (USAN/INN)
    CEACAM5 (CD66e) [HSA:1048] [KO:K06499]
      D11489 Cibisatamab (USAN/INN)
      D12309 Tusamitamab (USAN/INN)
      D12310 Tusamitamab ravtansine (USAN/INN)
      D13201 Precemtabart (USAN/INN)
      D13202 Precemtabart tocentecan (USAN/INN)
      D13287 Tusamitamab sonditecan (USAN)
    CD74 [HSA:972] [KO:K06505]
      D08944 Milatuzumab (USAN)
    CD79B [HSA:974] [KO:K06507]
      D10761 Polatuzumab vedotin (USAN)
    CD80 [HSA:941] [KO:K05412]
      D03203 Abatacept (USAN/INN)
      D03222 Belatacept (USAN/INN)
      D04295 Galiximab (USAN/INN)
      D12463 Davoceticept (USAN/INN)
    LILRA4 [HSA:23547] [KO:K06512]
      D11778 Daxdilimab (USAN)
    LILRB2 [HSA:10288] [KO:K06512]
      D12775 Polzastobart (USAN/INN)
    CD86 [HSA:942] [KO:K05413]
      D03203 Abatacept (USAN/INN)
      D03222 Belatacept (USAN/INN)
    CD96 [HSA:10225] [KO:K06517]
      D12914 Nelistotug (USAN/INN)
    SEMA4 (CD100) [HSA:10507] [KO:K06521]
      D11469 Pepinemab (USAN)
    ENG (CD105) [HSA:2022] [KO:K06526]
      D11260 Carotuximab (USAN/INN)
    PVRIG (CD112R) [HSA:79037]
      D13272 Remzistotug (USAN/INN)
    KIR2DL (CD158) [HSA:3802 3803 3804] [KO:K07981]
      D10444 Lirilumab (USAN/INN)
    ALCAM (CD166) [HSA:214] [KO:K06547]
      D11959 Praluzatamab (USAN/INN)
    SIRPA (CD172A) [HSA:140885] [KO:K06551]
      D12342 Anzurstobart (USAN)
      D12826 Maplirpacept (USAN/INN)
    CD200 [HSA:4345] [KO:K06556]
      D09961 Samalizumab (USAN/INN)
    LY75 (CD205) [HSA:4065] [KO:K06559]
      D12915 Oberotatug (USAN/INN)
      D12916 Oberotatug ravtansine (USAN/INN)
    MUC1 (CD227) [HSA:4582] [KO:K06568]
      D06028 Technetium Tc 99m arcitumomab (USP)
      D02977 Arcitumomab (USAN/INN)
      D09700 Yttrium Y 90 clivatuzumab tetraxetan (USAN)
      D09895 Emepepimut-S (USAN)
    RHD (CD240D) [HSA:6007] [KO:K06579]
      D09663 Rozrolimupab (USAN)
    CD244 [HSA:51744] [KO:K06582]
      D10993 Tucidinostat (JAN/USAN/INN)
    BTLA (CD272) [HSA:151888] [KO:K06707]
      D12546 Venanprubart (USAN)
    ICOSLG (CD275) [HSA:23308] [KO:K06710]
      D11907 Rozibafusp alfa (USAN/INN)
    CD276 [HSA:80381] [KO:K06746]
      D12753 Ifinatamab deruxtecan (USAN/INN)
      D11515 Omburtamab (USAN/INN)
      D11752 Enoblituzumab (USAN/INN)
      D12154 Mirzotamab (USAN/INN)
      D12517 Vobramitamab (USAN/INN)
      D12518 Voramitamab duocarmazine (USAN/INN)
      D13070 Ifinatamab (USAN/INN)
      D13303 Tambotatug (USAN/INN)
    ICOS (CD278) [HSA:29851] [KO:K06713]
      D11433 Vopratelimab (USAN/INN)
      D11996 Feladilimab (USAN/INN)
      D12195 Izuralimab (USAN)
      D12300 Acazicolcept (USAN/INN)
    NRP1 (CD304) [HSA:8829] [KO:K06724]
      D10494 Vesencumab (USAN/INN)
    KLRK1 (CD314, NKG2D) [HSA:22914] [KO:K06728]
      D12179 Tesnatilimab (USAN/INN)
      D12913 Ingitamig (USAN)
    NCR1 (CD335) [HSA:9437] [KO:K06741]
      D13057 Bexatamig (USAN/INN)
    HAVCR2 (CD366) [HSA:84868] [KO:K20414]
      D12164 Sabatolimab (USAN/INN)
      D11377 Cobolimab (USAN)
      D12429 Surzebiclimab (USAN/INN)
      D12798 Verzistobart (USAN/INN)
  Other
    MUC16 (CA125) [HSA:94025] [KO:K16145]
      D05269 Oregovomab (USAN/INN)
      D11240 Sofituzumab (USAN)
      D11241 Sofituzumab vedotin (USAN/INN)
      D12007 Ubamatamab (USAN)
    TACSTD2 (TROP2) [HSA:4070] [KO:K17288]
      D10985 Sacituzumab govitecan (USAN/INN)
      D12359 Datopotamab deruxtecan (USAN/INN)
      D12360 Datopotamab (USAN/INN)
    VSIR (VISTA) [HSA:64115] [KO:K23268]
      D11474 Onvatilimab (USAN/INN)
      D13219 Solnerstotug (USAN/INN)
    CLDN1 [HSA:9076] [KO:K06087]

The hierarchy described above: Target-based Classification of Drugs
KEGG BRITE hierarchy br08310
